Pathway: 1-deoxy-D-xylulose 5-phosphate biosynthesis
Organism: Dictyoglomus thermophilum (strain ATCC 35947 / DSM 3960 / H-6-12)

Class: Metabolic intermediate biosynthesis

Sub-pathway: 1-deoxy-D-xylulose 5-phosphate from D-glyceraldehyde 3-phosphate and pyruvate
Step 1 of 1: 1-deoxy-D-xylulose-5-phosphate synthase, gene dxs (DICTH_0902), UniProt B5YE06, EC 2.2.1.7
  D-glyceraldehyde 3-phosphate + pyruvate + H(+) = 1-deoxy-D-xylulose 5-phosphate + CO2 [RHEA:12605]
  Cofactors: Mg(2+), thiamine diphosphate
  Evidence for the pathway: by sequence model
